Axon guidance mediated by semaphorins
Source: PANTHER, through Pathway Commons. Organism: Homo sapiens.
Genes (19): ARHGEF1, CDK5, CRMP1, DPYS, DPYSL2, DPYSL4, DPYSL5, FES, FRK, FYN, NRP1, PAK1, PLXNA1, PLXNB1, RAC1, RAC2, RHOA, SEMA3A, SEMA4D
These relations were computed from reaction records, so a cited paper may support only one of the underlying steps.

Network:
- ARHGEF1 changes the state of RHOA [PMID 1907371, 7479768, 7721814, 7753201, 8276860, 8297393 and 134 more].
- FES changes the state of DPYSL5.
- FYN changes the state of CDK5.
- Each of NRP1, PLXNA1, SEMA3A changes the state of FES, FRK, FYN, RHOA.
- Each of PLXNB1, SEMA4D changes the state of RHOA [PMID 7479768, 7673236, 8021274, 8276860, 8537347, 8649427 and 70 more].
- RAC1 changes the state of PAK1 [PMID 8107774, 9764820, 10075701, 10559936, 10791986, 10793146 and 23 more].
- RAC2 changes the state of PAK1.
- Each of CDK5, RAC2 controls phosphorylation of PAK1.
- FES controls phosphorylation of CRMP1, DPYS, DPYSL2, DPYSL4.
- Each of FRK, FYN controls phosphorylation of CDK5.
- RAC1 controls phosphorylation of PAK1 [PMID 8107774, 9764820, 10559936, 10791986, 10793146, 11689432 and 12 more].
- Found in complexes with one another: CRMP1, DPYSL5.
- Found in complexes with one another: DPYS, DPYSL5.
- Found in complexes with one another: DPYSL2, DPYSL5.
- Found in complexes with one another: DPYSL4, DPYSL5.
- Found in complexes with one another: ARHGEF1, PLXNB1, SEMA4D [PMID 10520995].
- Found in complexes with one another: PLXNB1, RAC1, SEMA4D.
- Found in complexes with one another: PLXNB1, RAC2, SEMA4D.
- Found in complexes with one another: NRP1, PLXNA1, SEMA3A [PMID 10520994, 10520995, 14977921, 16286926].